Two major pathways in the cellular folate cycle
The Folate Cycle As a Cause of Natural Killer Cell Dysfunction and Viral Etiology in Type 1 Diabetes. Allison L. Bayer, et al. Front Endocrinol (Lausanne). 2017;8:315. PMC5703744, F1

The two major pathways in the cellular folate cycle. (A) It details the purinosome, DNA synthesis, cellular energy pathway (ATP synthesis), and immune system modulation. (B) It details amino acid synthesis (homocysteine–methionine).

Text mining of the figure suggests these Homo sapiens genes: DHFR, SHMT1, MTHFR, ATIC, PPAT, GART, BHMT, MTR, MTRR, ADA
